Organism: Homo sapiens

Regulation collected from pathway and interaction resources:
1. JUN (Transcription factor Jun) activates [this gene product] [HINT, HPRD, IntAct, Lit-BM-17, Wang; PMID 24029232, 26258633, 33961781, 9160889, 11708771, 11912197, 20511396, 23661758, 11431474]
2. USF1 (Upstream stimulatory factor 1) inhibits [this gene product] [DIP, HINT, HPRD, HuRI, IntAct, Lit-BM-17, SIGNOR, SPIKE; PMID 9160889, 33961781, 25416956, 32296183]
3. PRKCQ (Protein kinase C theta type) activates [this gene product] [PhosphoSite, SIGNOR, iPTMnet; PMID 21822309, 22286759, 27816489]
4. DDIT3 (DNA damage-inducible transcript 3 protein) activates [this gene product] [SPIKE; PMID 10523647, 16189514]
5. DDIT3 (DDIT3 upstream open reading frame protein) activates [this gene product] [SPIKE; PMID 10523647, 16189514]
6. APEX1 (DNA repair nuclease/redox regulator APEX1) activates [this gene product] [SPIKE; PMID 18786561]
7. GSK3B (Glycogen synthase kinase-3 beta) inhibits [this gene product] [SPIKE; PMID 20154735]
8. PRKCD (Protein kinase C delta type) acts on [this gene product] [PhosphoSite; PMID 27816489]
9. Signalling regulators without a cited paper, each activates [this gene product]: FOS, FOSL2, LEF1, PIM1, TCF7, TCF7L1, TCF7L2 [Wang]; MAPK8 [PhosphoNetworks, Wang]
10. FOSB+JUN complex induces transcription of [this gene product] [DoRothEA-A, ExTRI, GEREDB, NTNU.Curated, SIGNOR, TRRUST; PMID 13679379, 15514944, 15806162, 17371847, 8446579, 9658402]
11. FOSB+JUNB complex induces transcription of [this gene product] [DoRothEA-A, ExTRI, GEREDB, NTNU.Curated, SIGNOR, TRRUST; PMID 13679379, 15514944, 15806162, 17371847, 8446579, 9658402]
12. FOSB+JUND complex induces transcription of [this gene product] [DoRothEA-A, ExTRI, GEREDB, NTNU.Curated, SIGNOR, TRRUST; PMID 13679379, 15514944, 15806162, 17371847, 8446579, 9658402]
13. [this gene product]+JUN complex induces transcription of [this gene product] [DoRothEA-A, ExTRI, GEREDB, NTNU.Curated, SIGNOR, TRRUST; PMID 13679379, 15514944, 15806162, 17371847, 8446579, 9658402]
14. [this gene product]+JUNB complex induces transcription of [this gene product] [DoRothEA-A, ExTRI, GEREDB, NTNU.Curated, SIGNOR, TRRUST; PMID 13679379, 15514944, 15806162, 17371847, 8446579, 9658402]
15. [this gene product]+JUND complex induces transcription of [this gene product] [DoRothEA-A, ExTRI, GEREDB, NTNU.Curated, SIGNOR, TRRUST; PMID 13679379, 15514944, 15806162, 17371847, 8446579, 9658402]
16. FOSL2+JUN complex induces transcription of [this gene product] [DoRothEA-A, ExTRI, GEREDB, NTNU.Curated, SIGNOR, TRRUST; PMID 13679379, 15514944, 15806162, 17371847, 8446579, 9658402]
17. FOSL2+JUNB complex induces transcription of [this gene product] [DoRothEA-A, ExTRI, GEREDB, NTNU.Curated, SIGNOR, TRRUST; PMID 13679379, 15514944, 15806162, 17371847, 8446579, 9658402]
18. FOSL2+JUND complex induces transcription of [this gene product] [DoRothEA-A, ExTRI, GEREDB, NTNU.Curated, SIGNOR, TRRUST; PMID 13679379, 15514944, 15806162, 17371847, 8446579, 9658402]
19. FOS+JUN complex induces transcription of [this gene product] [DoRothEA-A, ExTRI, GEREDB, NTNU.Curated, SIGNOR, TRRUST; PMID 13679379, 15514944, 15806162, 17371847, 8446579, 9658402]
20. FOS+JUNB complex induces transcription of [this gene product] [DoRothEA-A, ExTRI, GEREDB, NTNU.Curated, SIGNOR, TRRUST; PMID 13679379, 15514944, 15806162, 17371847, 8446579, 9658402]
21. FOS+JUND complex induces transcription of [this gene product] [DoRothEA-A, ExTRI, GEREDB, NTNU.Curated, SIGNOR, TRRUST; PMID 13679379, 15514944, 15806162, 17371847, 8446579, 9658402]
22. JUN complex induces transcription of [this gene product] [DoRothEA-A, ExTRI, GEREDB, NTNU.Curated, SIGNOR, TRRUST; PMID 13679379, 15514944, 15806162, 17371847, 8446579, 9658402]
23. JUNB complex induces transcription of [this gene product] [DoRothEA-A, ExTRI, GEREDB, NTNU.Curated, SIGNOR, TRRUST; PMID 13679379, 15514944, 15806162, 17371847, 8446579, 9658402]
24. JUNB+JUND complex induces transcription of [this gene product] [DoRothEA-A, ExTRI, GEREDB, NTNU.Curated, SIGNOR, TRRUST; PMID 13679379, 15514944, 15806162, 17371847, 8446579, 9658402]
25. JUND complex induces transcription of [this gene product] [DoRothEA-A, ExTRI, GEREDB, NTNU.Curated, SIGNOR, TRRUST; PMID 13679379, 15514944, 15806162, 17371847, 8446579, 9658402]
26. JUN+JUNB complex induces transcription of [this gene product] [DoRothEA-A, ExTRI, GEREDB, NTNU.Curated, SIGNOR, TRRUST; PMID 13679379, 15514944, 15806162, 17371847, 8446579, 9658402]
27. JUN+JUND complex induces transcription of [this gene product] [DoRothEA-A, ExTRI, GEREDB, NTNU.Curated, SIGNOR, TRRUST; PMID 13679379, 15514944, 15806162, 17371847, 8446579, 9658402]
28. JUN (Transcription factor Jun) induces transcription of [this gene product] [DoRothEA-A, ExTRI, FANTOM4, RegNetwork, SIGNOR, TRED, TRRUST, DoRothEA confidence A; PMID 13679379, 15806162, 17082637, 18435914]
29. ATF1 (Cyclic AMP-dependent transcription factor ATF-1) induces transcription of [this gene product] [ExTRI, FANTOM4, NTNU.Curated, DoRothEA confidence D; PMID 17082637, 15806162]
30. CREB1 (Cyclic AMP-responsive element-binding protein 1) induces transcription of [this gene product] [ExTRI, FANTOM4, NTNU.Curated, DoRothEA confidence D; PMID 17082637, 15806162]
31. ELK1 (ETS domain-containing protein Elk-1) induces transcription of [this gene product] [DoRothEA-reviews, ExTRI, FANTOM4, KEGG, NTNU.Curated, TRRUST, DoRothEA confidence A; PMID 15806162, 17082637]
32. ESR1 (Estrogen receptor) induces transcription of [this gene product] [DoRothEA-A, ExTRI, HTRI, HTRIdb, NTNU.Curated, PAZAR, DoRothEA confidence A; PMID 20034404, 22514284]
33. JUND (Transcription factor JunD) induces transcription of [this gene product] [DoRothEA-A, ExTRI, FANTOM4, SIGNOR, TRRUST, DoRothEA confidence A; PMID 13679379, 23319049]
34. SP1 (Transcription factor Sp1) induces transcription of [this gene product] [ExTRI, FANTOM4, NTNU.Curated, RegNetwork, TRED, DoRothEA confidence A; PMID 16288017, 13679379]
35. AR (Androgen receptor) regulates transcription of [this gene product] [HTRIdb; PMID 20610535]
36. CTNNB1 (Catenin beta-1) induces transcription of [this gene product] [TFactS; PMID 9990071]
37. ETS1 (Protein C-ets-1) regulates transcription of [this gene product] [FANTOM4, KEGG, PAZAR, RegNetwork, TRED, DoRothEA confidence A; PMID 13679379]
38. ETS2 (Protein C-ets-2) regulates transcription of [this gene product] [ARACNe-GTEx, FANTOM4, KEGG, RegNetwork, TRED, DoRothEA confidence A; PMID 13679379]
39. FOSL2 (Fos-related antigen 2) induces transcription of [this gene product] [ARACNe-GTEx, DoRothEA-A, FANTOM4, JASPAR, NTNU.Curated, SIGNOR, TRRUST, DoRothEA confidence A; PMID 13679379]
40. MYC (Myc proto-oncogene protein) induces transcription of [this gene product] [ARACNe-GTEx, DoRothEA-A, HTRI, HTRIdb, RegNetwork, TRED, DoRothEA confidence A; PMID 12695333]
41. NR1I2 (Nuclear receptor subfamily 1 group I member 2) induces transcription of [this gene product] [TRRUST, DoRothEA confidence D; PMID 21072196]
42. RBMX (RNA-binding motif protein, X chromosome) represses transcription of [this gene product] [TRRUST; PMID 16707624]
43. RUNX2 (Runt-related transcription factor 2) induces transcription of [this gene product] [ExTRI, NTNU.Curated; PMID 23159633]
44. SRF (Serum response factor) induces transcription of [this gene product] [ENCODE-proximal, FANTOM4, JASPAR, KEGG, KEGG-MEDICUS, TRRUST, DoRothEA confidence A; PMID 15806162]
45. TP53 (Cellular tumor antigen p53) induces transcription of [this gene product] [ExTRI, NTNU.Curated; PMID 22198213]
46. hsa-miR-34a targets the mRNA of [this gene product] [miRTarBase; PMID 22198213, 23001043]
47. hsa-miR-138-5p targets the mRNA of [this gene product] [miRTarBase; PMID 21969367]
48. hsa-miR-33a-5p targets the mRNA of [this gene product] [miRTarBase; PMID 23527086]
49. hsa-miR-34a* targets the mRNA of [this gene product] [miRTarBase; PMID 33614246]
50. hsa-miR-34c-5p targets the mRNA of [this gene product] [miRTarBase; PMID 23001043]
51. Phosphorylation at Thr217 by PRKCQ [SIGNOR; PMID 27816489]; PRKCD [PhosphoSite]
52. Phosphorylation at Thr223 by PRKCQ [PhosphoSite]
53. Phosphorylation at Thr227 by PRKCQ [SIGNOR; PMID 27816489]; PRKCD [PhosphoSite]
54. Phosphorylation at Thr230 by PRKCQ [PhosphoSite]
55. Phosphorylation at Ser265 by PRKCQ [PhosphoSite]
56. Binding partners, no direction known: ATF4 [DIP, Lit-BM-17, SPIKE; PMID 1827203, 23661758]; CALCOCO1 [HPRD, SPIKE; PMID 16189514, 16713569]; CREB5 [HINT, HuRI, IntAct; PMID 33961781, 25416956, 32296183]; JUNB [HINT, HPRD, HuRI, IntAct, Lit-BM-17, SPIKE, Wang; PMID 24029232, 33961781, 12371906, 16189514, 23661758, 32296183]; LDOC1 [HPRD, IntAct, SPIKE; PMID 16189514, 19060904]; LEF1 [KEGG]; NME7 [HuRI, IntAct; PMID 21516116, 25416956, 32296183]; TAB2 [HuRI, IntAct; PMID 21988832, 32296183]

Intercellular roles and location: intracellular
NetPath pathways: Corticotropin-releasing hormone (CRH)

Target: FOSL1
Identifier: P15407
Protein name: Fos-related antigen 1